TMEM263 (Homo sapiens): relations recorded in Comparative Toxicogenomics Database
Gene-to-gene relations here were derived automatically, often by joining two papers through a shared chemical. They need not mean that one gene acts on the other.

TMEM263 has its expression controlled by TGFB1 [PMID 30165855].
TMEM263 has its state changed by ABCB1 [PMID 25728017, 28903495]; ALAD [PMID 16341691, 19515364, 20510440, 28903495, 30025905, 30081045]; ALDH2 [PMID 28212632, 28903495]; BACH1 [PMID 28903495, 36096218]; GCLM [PMID 25728017, 28903495]; GSTT1 [PMID 25728017, 28903495]; HECTD4 [PMID 28212632, 28903495]; MT2A [PMID 22005883, 28903495]; MYL2 [PMID 28212632, 28903495]; SLC11A2 [PMID 25483413, 28903495]; SLC4A7 [PMID 17687451, 28903495]; STIM1 [PMID 24953315, 28903495]; TRPC1 [PMID 24953315, 28903495]; VDR [PMID 19515364, 20692022, 23433214, 28903495].
TMEM263 is affected by 17beta-estradiol [PMID 30165855]; 2,3,7,8-tetrachlorodibenzodioxine [PMID 19684285, 21215274]; Arsenic [PMID 25304211]; Lactic Acid [PMID 30851411]; aristolochic acid A [PMID 33212167]; beauvericin [PMID 32407736]; benzo[a]pyrene [PMID 27901495]; bis(2-ethylhexyl) phthalate [PMID 31163220]; bisphenol A [PMID 31601247]; bortezomib [PMID 20977926]; copper(II) sulfate [PMID 19549813]; cycloheximide [PMID 19684285]; cyclosporin A [PMID 20106945]; enniatin [PMID 32407736]; ethyl methanesulfonate [PMID 23649840]; fulvestrant [PMID 31601247]; ivermectin [PMID 32959892]; lead(0) [PMID 28903495]; methylmercury chloride [PMID 28001369]; ozone [PMID 35430440]; perfluorooctane-1-sulfonic acid [PMID 27153767]; quercetin [PMID 21632981]; sodium arsenite [PMID 28595984, 34032870]; temozolomide [PMID 31758290].